SOX5 (SRY-box transcription factor 5)
Homo sapiens, CollecTRI

Content: signed transcription factor to target gene interactions collected from curated and text-mined resources

Activated targets (15):
- ACAN (aggrecan): ExTRI, NTNU curated; PMID 21262861
- CATSPER1 (cation channel sperm associated 1): ExTRI, NTNU curated; PMID 25101494
- CDH2 (cadherin 2): ExTRI, NTNU curated; PMID 24607904
- COL2A1 (collagen type II alpha 1 chain): ExTRI, GEREDB, NTNU curated, SIGNOR; PMID 10980415, 16465043, 18390577, 20181744, 9755172
- COMP (cartilage oligomeric matrix protein): ExTRI, GEREDB, NTNU curated; PMID 17485346
- CYP19A1 (cytochrome P450 family 19 subfamily A member 1): ExTRI, NTNU curated (sign from the factor's usual mode); PMID 24865234
- FN1 (fibronectin 1): ExTRI, NTNU curated; PMID 24607904
- MATN1 (matrilin 1): ExTRI, NTNU curated; PMID 23860260
- NFKBIB (NFKB inhibitor beta): ExTRI, NTNU curated; PMID 12475944
- PTHLH (parathyroid hormone like hormone): ExTRI, GEREDB, NTNU curated; PMID 19759178
- RUNX2 (RUNX family transcription factor 2): Pavlidis2021; PMID 24692107
- SPAG6 (sperm associated antigen 6): ExTRI, NTNU curated, TRRUST; PMID 20668334
- ST6GAL2 (ST6 beta-galactoside alpha-2,6-sialyltransferase 2): GEREDB; PMID 19768537
- TNFSF11 (TNF superfamily member 11): CytReg; PMID 27550416
- TWIST1 (twist family bHLH transcription factor 1): ExTRI, NTNU curated; PMID 24607904

Repressed targets (3):
- CDH1 (cadherin 1): ExTRI, NTNU curated; PMID 24607904
- DMRT1 (doublesex and mab-3 related transcription factor 1): ExTRI, NTNU curated; PMID 15981199
- SPARC (secreted protein acidic and cysteine rich): ExTRI, NTNU curated; PMID 18085523
